Curated model of A. baumannii AYE (BioModels MODEL2406250007): DGLU transport
Organism: Acinetobacter baumannii AYE
1 reaction.

reaction | equation | compartment | EC | gene rule | PMID
GLU_Dt2: D glutamate transport in via proton symport | D-Glutamate [extracellular space] + H+ [extracellular space] -> D-Glutamate [cytosol] + H+ [cytosol] | several | - | - | -